PdhR regulon
Colwellia psychrerythraea 34H, RegPrecise 3

Biological process: Pyruvate metabolism
Effector: Pyruvate
Regulator family: GntR/Others
Regulator locus tag: CPS_4809
Regulog: PdhR - Alteromonadales
Regulator type: Transcription factor
Regulation mode: repressor
Size: 7 genes in 2 operons
Method: comparative genomics reconstruction; positions are relative to the first gene's start codon

Regulated operons:
- oadA-oadB. Site: ATAAGTTTGACCAAT at -69 (score 4.6). Genes: oadA (CPS_1049): Oxaloacetate decarboxylase alpha chain (EC 4.1.1.3); oadB (CPS_1050): Oxaloacetate decarboxylase beta chain (EC 4.1.1.3).
- pdhR-aceE-CPS_4807-aceF-lpdA. Sites: ATTGGTCAGACCAAT at -244 (score 5.7); ATTGGTCTTACCAAT at -91 (score 6). Genes: pdhR (CPS_4809): Pyruvate dehydrogenase complex repressor; aceE (CPS_4808): Pyruvate dehydrogenase E1 component (EC 1.2.4.1); CPS_4807: hypothetical protein; aceF (CPS_4806): Dihydrolipoamide acetyltransferase component of pyruvate dehydrogenase complex (EC 2.3.1.12); lpdA (CPS_4805): Dihydrolipoamide dehydrogenase of pyruvate dehydrogenase complex (EC 1.8.1.4).
